Styrenes
Homo sapiens, Comparative Toxicogenomics Database, MeSH D013343

Styrenes analog binds to protein:
- ESR1 (PMID 11485868)

Effects on cell and tissue processes:
- Styrenes analog results in increased positive regulation of cell population proliferation, in Breast, MCF-7 Cells (PMID 11485868)
